Organism: Homo sapiens
Source: HGNC, mainclass

Members (2):
CYP7A1, CYP7B1

Category: Cytochrome P450 family 7